EC 1.3.7.12: red chlorophyll catabolite reductase (BRENDA) (part 1 of 3)
Reaction: primary fluorescent chlorophyll catabolite + 2 oxidized ferredoxin [iron-sulfur] cluster = red chlorophyll catabolite + 2 reduced ferredoxin [iron-sulfur] cluster + 2 H+
Class: Oxidoreductases > Acting on the CH-CH group of donors > With an iron-sulfur protein as acceptor
Synonyms: ACD2 protein, At-RCCR, AtRCCR, BrRCCR, HvRCCR, RCC reductase, RCCR, RCCR-1, RCCR-2, red Chl catabolite reductase, red chlorophyll catabolite reductase, red-chlorophyll-catabolite reductase
KEGG pathways: Biosynthesis of secondary metabolites; Porphyrin metabolism
MetaCyc pathways: chlorophyll a degradation I; chlorophyll a degradation II

Protein in Arabidopsis thaliana: RCCR (Q8LDU4) [Pruzinska 2007, Sugishima 2009, Ougham 2008, Sugishima 2010]; studied in [Wthrich 2000, Pruzinska 2005, Sakuraba 2012, Liu 2013]; RCCR (Q8LDU4) (gene RCCR) [Sakuraba 2013, Hoertensteiner 2000]; RCCR (Q8LDU4) (gene RCCR or ACD2) [Hoertensteiner 2006]
Natural substrates and products in Arabidopsis thaliana: RCCR absence causes leaf cell death as a result of the accumulation of photodynamic RCC. RCCR (together with pheophorbide a oxygenase) is required for the detoxification of chlorophyll catabolites [Pruzinska 2007]; the major product of reduction of red chlorophyll catabolite is pFCC1, but small quantities of its C1 epimer, pFCC-2, also accumulate. Red chlorophyll catabolite reductase and pheophorbide a oxygenase catalyse the key reaction of chlorophyll catabolism, porphin macrocycle cleavage of pheide a to a primary fluorescent catabolite [Wthrich 2000]; the enzyme is involved in chlorophyll breakdown in senescent Arabidopsis leaves [Pruzinska 2005]; red chlorophyll catabolite + 2 reduced ferredoxin [iron-sulfur] cluster + 2 H+ -> primary fluorescent chlorophyll catabolite + 2 oxidized ferredoxin [iron-sulfur] cluster [Sugishima 2009, Sugishima 2010, Hoertensteiner 2006, Hoertensteiner 2000]; red chlorophyll catabolite + reduced acceptor -> primary fluorescent chlorophyll catabolite + oxidized acceptor (the key steps in the degradation pathway of chlorophylls are the ring-opening reaction catalyzed by pheophorbide a oxygenase and sequential reduction by RCCR, RCCR catalyzes the ferredoxin-dependent reduction of the C20/C1 double bond of red chlorophyll catabolite; product: in the acidic environment of vacuoles, primary fluorescent chlorophyll catabolite is spontaneously converted into nonfluorescent chlorophyll catabolites) [Sugishima 2009]; red chlorophyll catabolite + reduced acceptor -> primary fluorescent chlorophyll catabolite + oxidized acceptor (chlorophyll catabolism, leaf senescence, ring-opening activity, a reduction destroys the residual conjugated bond system to yield the colourless product; product: pFCC, the fate of primary fluorescent chlorophyll catabolite is to be conjugated, imported into the vacuole and tautomerized to accumulate there as non-fluorescent chlorophyll catabolites and possibly other terminal catabolites) [Ougham 2008]; primary fluorescent chlorophyll catabolite + NADP+ <=> red chlorophyll catabolite + NADPH + H+ (stereospecific reaction. RCCR catalyzes the ferredoxin-dependent and site-specific reduction of the C20/C1 double bond of red chlorophyll catabolite, RCC, the catabolic intermediate produced in chlorophyll degradation) [Sugishima 2010]; the enzyme interacts with the 7-hydroxymethyl chlorophyll a reductase, HCAR, in in yeast two-hybrid assay and in Arabidopsis thaliana chlorophyll catabolism [Sakuraba 2013]
Substrates and products in Arabidopsis thaliana: red chlorophyll catabolite + 2 reduced ferredoxin [iron-sulfur] cluster + 2 H+ -> primary fluorescent chlorophyll catabolite + 2 oxidized ferredoxin [iron-sulfur] cluster (product: formation of a stereospecific product, overview) [Sugishima 2009]; primary fluorescent chlorophyll catabolite + NADP+ <=> red chlorophyll catabolite + NADPH + H+ (stereospecific reaction; product: red chlorophyll catabolite, RCC, binding does not drastically change the RCCR structure, binding structure and mechanism analysis, overview. Comparison of the RCC-binding pockets of wild-type RCCRDELTA49 and F218V RCCRDELTA49, overview) [Sugishima 2010]; red chlorophyll catabolite + 2 reduced ferredoxin [iron-sulfur] cluster + 2 H+ -> primary fluorescent chlorophyll catabolite + 2 oxidized ferredoxin [iron-sulfur] cluster (loose substrate binding allows for conformation change during the reaction, stereospcific reaction, mechanism, overview; product: formation of a stereospecific product, overview) [Sugishima 2010]; strongly interacts with catabolic enzymes (CCEs), NONYELLOW COLORING1 (NYC1), pheophorbide a oxygenase (PAO), NYC1-LIKE (NOL) and pheophytinase [Sakuraba 2012]; red chlorophyll catabolite + 2 reduced ferredoxin [iron-sulfur] cluster + 2 H+ -> primary fluorescent chlorophyll catabolite + 2 oxidized ferredoxin [iron-sulfur] cluster (reduction of the C20/C1 double bond of red chlorophyll catabolite is catalyzed by RCCR in a stereospecific manner forming the C1 isomer pFCC-1) [Hoertensteiner 2006]; red chlorophyll catabolite + 2 reduced ferredoxin [iron-sulfur] cluster + 2 H+ -> primary fluorescent chlorophyll catabolite + 2 oxidized ferredoxin [iron-sulfur] cluster (a red tetrapyrrole; product: two different fluorescent chlorophyll catabolites are formed from red chlorophyll catabolite and identified as primary fluorescent chlorophyll catabolite and its C1 epimer, 1-epi-pFCC) [Hoertensteiner 2000]
Cofactors in Arabidopsis thaliana: Ferredoxin (the reaction requires reduced ferredoxin) [Wthrich 2000]; Ferredoxin [Sugishima 2009, Hoertensteiner 2000]; Ferredoxin (dependent on) [Sugishima 2009, Sugishima 2010]; NADP+ [Sugishima 2010]; NADPH [Sugishima 2010]; Ferredoxin (ferredoxin dependent, but appears to lack a metal or flavin cofactor, indicating that electrons are directly transferred from ferredoxin to red chlorophyll catabolite, RCC) [Hoertensteiner 2006]
Activators (+) in Arabidopsis thaliana: the catalytic activity of RCCR in vitro dramatically increases by coupling with pheophorbide alpha oxygenase, which also results in a stereospecific product [Sugishima 2009]; the catalytic activity of RCCR in vitro dramatically increases by coupling with PaO, possibly due to cooperative action, although PaO has been localized to the plastid envelope and RCCR is a soluble stroma enzyme [Sugishima 2009]
Inhibitors (-) in Arabidopsis thaliana: O2 (reaction is sensitive to oxygen) [Wthrich 2000]; O2 (the enzyme is sensitive to O2) [Hoertensteiner 2000]
Specific activity in Arabidopsis thaliana: the loss of RCCR in acd1/pao1 and acd2 mutants results n the formation of a lesion mimic phenotype, because of the accumulation of respective photodynamic chlorophyll breakdown intermediates [Ougham 2008]; RCCR is constitutively active and its activity is rather constant during all phases of leaf development [Liu 2013]
Function in Arabidopsis thaliana: evolution (the enzyme belongs to the ferredoxin-dependent bilin reductase (FDBR) family, which synthesizes a variety of phytobilin pigments, on the basis of sequence similarity, ferredoxin dependency, and the common tetrapyrrole skeleton of their substrates. The tertiary structure of RCCR is similar to those of FDBRs, strongly supporting that these enzymes evolved from a common ancestor) [Sugishima 2009]; Residues Glu154 and Asp291 stand opposite each other in the substrate binding pocket and are likely involved in substrate binding and/or catalysis [Sugishima 2009]; physiological function (the key steps in the degradation pathway of chlorophylls are the ring opening reaction catalyzed by pheophorbide a oxygenase and sequential reduction by red chlorophyll catabolite reductase (RCCR). During these steps, chlorophyll catabolites lose their color and phototoxicity. Enzyme RCCR catalyzes the ferredoxin-dependent reduction of the C20/C1 double bond of red chlorophyll catabolite) [Sugishima 2009]; evolution (the enzyme belongs to the ferredoxin-dependent bilin reductase (FDBR) family. RCC is bound to the pocket between the beta-sheet and the C-terminal alpha-helices, as seen in substrate-bound FDBRs, but RCC binding to RCCR is much looser than substrate binding to FDBRs) [Sugishima 2010]; the substrate red chlorophyll catabolite is bound to the pocket between the beta-sheet and the C-terminal alpha-helices. Substrate RCC binds quiet lossely to the enzyme. The loose binding seems beneficial to the large conformational change in red chlorophyll catabolite upon reduction. Two conserved acidic residues, Glu154 and Asp291, sandwich the C20/C1 double bond of RCC, suggesting that these two residues are involved in site-specific reduction. The geometrical arrangement of RCC and the carboxy groups of Glu154 and Asp291 in RCCR is essential for the stereospecificity of the RCCR reaction, substrate binding mechanism, overview. Analysis of substrate-free and substrate-bound enzyme crystal structures, and comparison to F218V enzyme mutant structures, overview [Sugishima 2010]; physiological function (red chlorophyll catabolite reductase (RCCR) catalyzes the ferredoxin-dependent reduction of the C20/C1 double bond of red chlorophyll catabolite (RCC), the catabolic intermediate produced in chlorophyll degradation) [Sugishima 2010]; metabolism (the chlorophyll catabolic enzymes (CCEs) NYC1, NOL, PPH, PAO and RCCR interact with the light harvesting complex II, LHCII. The enzyme RCCR interacts with the 7-hydroxymethyl chlorophyll a reductase, HCAR, a component of the proposed SGR-CCE-LHCII complex, in Arabidopsis thaliana chlorophyll catabolism) [Sakuraba 2013]
Function in Arabidopsis thaliana: evolution (RCCR is distantly related to a family of bilin reductases) [Hoertensteiner 2006]; malfunction (mutants defective in pheophorbide a oxygenase or red chlorophyll catabolite reductase, e.g. acd2 mutants that exhibit a light-dependent cell death phenotype with spontaneous spreading lesions, the mutants develop a lesion mimic phenotype, due to accumulation of breakdown intermediates) [Hoertensteiner 2006]; metabolism (the three chl catabolic enzymes, chlorophyllase, pheophorbide a oxygenase (PAO), and red chlorophyll catabolite reductase (RCCR) catalyze chlorophyll breakdown, which is very important for plant development and survival. Chlorophyll breakdown is a prerequisite to detoxify the potentially phototoxic pigment within the vacuoles in order to permit the remobilization of nitrogen from chlorophyll-binding proteins to proceed during senescence. Enzyme RCCR might be required to mediate an efficient interaction between red chlorophyll catabolite (still bound to PAO) and ferredoxin, thereby enabling a fast, regio-, and stereoselective reduction to primary fluorescent chlorophyll catabolite) [Hoertensteiner 2006]; metabolism (in the chlorophyll breakdown pathway, the key reaction which causes loss of green color in leaf senescence is catalyzed in a two-step reaction by pheophorbide an oxygenase and red chlorophyll catabolite reductase. Red chlorophyll catabolite, RCC, the primary product of oxygenolytic Pheide a cleavage by pheophorbide a oxygenase, PaO, is subsequently reduced to primary fluorescent chlorophyll catabolite by red chlorophyll catabolite reductase, RCCR. RCC appears not to be released from PaO, but is directly reduced to pFCC by RCCR, suggesting a close physical contact between the two protein components during catalysis and metabolic channeling of the red intermediate. Both partial reactions require reduced ferredoxin as the source of electrons, whereby ferredoxin is kept in the reduced state either by photosystem I or the pentose phosphate cycle. Since the PaO reaction is accompanied by the incorporation of two oxygen atoms and RCCR activity is sensitive to oxygen, the interaction of PaO and RCCR is a prerequisite for RCCR action) [Hoertensteiner 2000]; physiological function (chlorophyll degradation is an integral part of leaf senescence or fruit ripening) [Hoertensteiner 2000]
Expression in Arabidopsis thaliana: up-regulated (after senescence induction RCCR and other chlorophyll catabolic enzymes are significantly higher expressed in the pheophytinase-GFP overexpressing plants than in the wild-type plants) [Sakuraba 2012]; RCCR is not an inducible gene upon dark treatment, whereas its transcript level is slightly reduced during senescence. RCCR is constitutively active and its activity is rather constant during all phases of leaf development [Liu 2013]
Localisation in Arabidopsis thaliana: chloroplast (RCCR participates in chlorophyll breakdown inside the chloroplast) [Pruzinska 2007]; chloroplast (AtRCCR import is inhibited when the protein is missing 40 amino acids at the N-terminus) [Wthrich 2000]; chloroplast (mainly) [Sugishima 2009]; chloroplast (stroma, constitutive enzyme, the N-terminal 39-amino-acid stretch of RCCR is predicted to be the chloroplast transit peptide) [Sugishima 2009]; mitochondrion (in young seedlings and in response to stress, RCCR is somewhat localized to mitochondria) [Sugishima 2009]; RCCR is constitutively expressed in chloroplasts, whereas in young seedlings and in response to stress, it is also localized to mitochondria [Sugishima 2009]; chloroplast (senescent) [Ougham 2008]; mitochondrion [Ougham 2008]; chloroplast (stroma) [Sugishima 2010]; chloroplast (soluble protein) [Hoertensteiner 2006]; in young Arabidopsis seedlings, the enzyme is also associated with mitochondria [Hoertensteiner 2006]; chloroplast [Hoertensteiner 2000]; gerontoplast [Hoertensteiner 2000]
Source tissue in Arabidopsis thaliana: leaf [Pruzinska 2007, Sugishima 2009, Ougham 2008, Sugishima 2010, Liu 2013, Hoertensteiner 2006, Hoertensteiner 2000]; leaf (senescent) [Wthrich 2000, Pruzinska 2005]; leaf (expression patterns of enzyme RCCR and other chlorophyll catabolic enzymes during leaf development, overview) [Sakuraba 2013]; rosette leaf [Sakuraba 2013]; seedling [Hoertensteiner 2006]; cotyledon (senescent) [Hoertensteiner 2000]
Post-translational modification in Arabidopsis thaliana: proteolytic modification (AtRCCR encodes a 35000 Da protein that is processed to a mature form of 31000 Da) [Wthrich 2000]
Variants in Arabidopsis thaliana: F218V (mutation switches At-RCCR stereospecificity from pFCC-1 to pFCC-2 production) [Pruzinska 2007]; chimeric RCCRs are produced in Escherichia coli by replacing parts of mature enzyme from Arabidopsis thaliana with the respective sequences from Lycopersicon esculentum. A reversal of specificity is found in protein M, in which a domain of 37 amino acids of At-RCCR have been replaced with the respective Le-RCCR domain [Pruzinska 2007]; F218V (a mutant protein that produces the stereoisomer of primary fluorescent chlorophyll catabolites at the C1 position, the F218V mutation changes the stereospecificity in RCCR. Construction of wild-type and F218V mutant RCCR lacking the chloroplast transit peptide, Met1 to Gln39, i.e. RCCRDELTA49) [Sugishima 2010]; F218V (the AtRCCR mutant protein produces the stereoisomer of primary fluorescent chlorophyll catabolites at the C1 position. The RCC in F218V AtRCCR rotates slightly compared with that in wild-type to fill in the space generated by the substitution of Phe218 with valine. Concomitantly, the two carboxy groups of Glu154 and Asp291 move slightly away from the C20/C1 double bond. Analysis of substrate-free and substrate-bound enzyme crystal structures, and comparison to wild-type structures, overview) [Sugishima 2010]; construction of N-terminally truncated variants of wild-type enzyme and enzyme mutant F218V, i.e. AtRCCRDELTA49 and F218V AtRCCRDELTA49 [Sugishima 2010]; construction of chimeric enzymes composed of portions of the Arabidopsis and the tomato proteins and expression in Escherichia coli, functional complementation of Arabidopsis acd2-2 mutant [Hoertensteiner 2006]
Subunits in Arabidopsis thaliana: homodimer (2 * 32000, predicted by amino acid sequence, each subunit folds in an alpha/beta/alpha sandwich) [Sugishima 2009]; homodimer (2 * 32000, about, sequence calculation) [Sugishima 2009]; enzyme RCCR forms a homodimer, in which each subunit folds in an alphabetaalpha sandwich, five N-terminal alpha-helices (H1/H2/H3/H5/H7), an anti-parallel beta-sheet consisting of eight strands (S1-S8), and four C-terminal alpha-helices (H4/H6/H8/H9). The two subunits are related by noncrystallographic 2fold symmetry in which the alpha-helices near the edge of the beta-sheet unique in RCCR participate in intersubunit interaction. The putative RCC-binding site forms an open pocket surrounded by conserved residues among RCCRs. Residues Glu154 and Asp291 stand opposite each other in the substrate binding pocket and are likely involved in substrate binding and/or catalysis. Primary structure comparisons, overview [Sugishima 2009]; homodimer (RCCR folds into a characteristic alphabetaalpha sandwich) [Sugishima 2010]; RCCR folds into a characteristic alpha/beta/alpha sandwich, similar to that observed in the ferredoxin-dependent bilin reductase family, structure comparisosns, overview [Sugishima 2010]; x * 35000, precursor enzyme, SDS-PAGE, x * 31000, mature enzyme, SDS-PAGE [Hoertensteiner 2006]
Molecular weight in Arabidopsis thaliana: 32000 Da (2 * 32000, predicted by amino acid sequence, each subunit folds in an alpha/beta/alpha sandwich) [Sugishima 2009]; 32000 Da (2 * 32000, about, sequence calculation) [Sugishima 2009]; 60000 Da (about, gel filtration) [Sugishima 2009]; 60000 Da (dimer, determined by gel filtration) [Sugishima 2009]; 31000 Da (x * 35000, precursor enzyme, SDS-PAGE, x * 31000, mature enzyme, SDS-PAGE) [Hoertensteiner 2006]; 35000 Da (x * 35000, precursor enzyme, SDS-PAGE, x * 31000, mature enzyme, SDS-PAGE) [Hoertensteiner 2006]
Oxidation stability in Arabidopsis thaliana: the enzyme is sensitive to O2 [Hoertensteiner 2000]
Crystal structure in Arabidopsis thaliana: at 2.4 A resolution, determination of the crystal structure of, where chloroplast transit peptide is truncated and a Gly-Pro-Leu-Gly-Ser peptide is added to the N terminus, 2 peptide chains A and B are located in an asymmetric unit of the selenomethionine-RCCR crystal, these 2 chains form a homodimer, AtRCCR folds into an alpha/beta/alpha sandwich: 5 N-terminal alpha-helices, an anti-parallel beta-sheet consisting of 8 strands, and 4 C-terminal alpha-helices [Sugishima 2009]; purified substrate-free enzyme, with the chloroplast transit peptide truncated and a Gly-Pro-Leu-Gly-Ser peptide added to the N-terminus, X-ray diffraction structure determination and analysis at 2.5-2.7 A resolution, structure modelling [Sugishima 2009]; purified recombinant RCC-bound wild-type enzyme AtRCCRDELTA49, RCC-bound and substrate-free enzyme mutant F218V AtRCCRDELTA49, sitting-drop vapor diffusion method, mixing of 10 mg/ml substrate-free and substrate-bound proteins in 20 mM Tris-HCl, pH 7.4, and 200 mM NaCl, with an equal volume of reservoir solution containing 30% or 35%, respectively, w/v PEG 2000 monomethyl ether, 0.1 M ammonium acetate, 3% v/v dioxane, and 0.1 M 4-morpholineethanesulfonic acid-NaOH, pH 6.5, equilibration gainst reservoir solution, 20°C, 1 day, X-ray diffraction structure determination and analysis at 2.0-2.6 A resolution [Sugishima 2010]; purified recombinant red chlorophyll catabolite-bound RCCRDELTA49, and red chlorophyll catabolite-bound or substrate-free F218V RCCRDELTA49, sitting drop vapor diffusion method, 20°C, protein solution is mixed with an equal volume of reservoir solution and equilibrated against reservoir solution containing 30% w/v PEG 2000 monomethyl ether, 0.1 M ammonium acetate, 3% v/v dioxane, and 0.1 M 4-morpholineethanesulfonic acid-NaOH, pH 6.5, 1 day, X-ray diffraction structure determination and analysis at 2.0-2.6 A resolution [Sugishima 2010]
Cloning in Arabidopsis thaliana: expression in Escherichia coli [Wthrich 2000]; cloning and expression in Escherichia coli [Sugishima 2009]; expression of GST-tagged wild-type and F218V mutant RCCR lacking the chloroplast transit peptide, Met1 to Gln39 [Sugishima 2010]; expression of wild-type and mutant enzymes lacking the chloroplast transit peptide (Met1 to Gln39) and N-termial residues 40-48 as GST-tagged enzymes [Sugishima 2010]; gene RCCR, the enzyme interacts with the 7-hydroxymethyl chlorophyll a reductase, HCAR, in in yeast two-hybrid assay [Sakuraba 2013]; recombinant expression of chimeric enzyme mutants in Escherichia coli [Hoertensteiner 2006]
Purification in Arabidopsis thaliana: anion exchange chromatography [Sugishima 2009]; recombinant GST-tagged wild-type and F218V mutant RCCR lacking the chloroplast transit peptide, Met1 to Gln39, i.e. RCCRDELTA49 [Sugishima 2010]; recombinant truncated wild-type and mutant enzymes AtRCCRDELTA49 and F218V AtRCCRDELTA49 [Sugishima 2010]
Names used in Arabidopsis thaliana: At-RCCR [Pruzinska 2007]; AtRCCR [Wthrich 2000, Hoertensteiner 2006]; red Chl catabolite reductase [Pruzinska 2005, Liu 2013, Hoertensteiner 2006]; RCCR [Sugishima 2009, Ougham 2008, Sugishima 2010, Sakuraba 2012, Liu 2013, Sakuraba 2013, Hoertensteiner 2006, Hoertensteiner 2000]; red chlorophyll catabolite reductase [Sugishima 2009, Ougham 2008, Sugishima 2010, Sakuraba 2012]; RCC reductase [Ougham 2008, Hoertensteiner 2006]

Protein in Hordeum vulgare: studied in [Hörtensteiner 2006]; rccR (Q9MTQ6) [Hörtensteiner 2000, Wthrich 2000]; L. cv Express [Rodoni 1997b]; rccR (Q9MTQ6) (gene RCCR) [Hoertensteiner 1999]
Reaction and mechanism in Hordeum vulgare: primary fluorescent chlorophyll catabolite + 2 oxidized ferredoxin [iron-sulfur] cluster = red chlorophyll catabolite + 2 reduced ferredoxin [iron-sulfur] cluster + 2 H+ (reaction pathway overview) [Hoertensteiner 1999]
Natural substrates and products in Hordeum vulgare: barley RCCR produces the C1 isomer pFCC-1 [Hörtensteiner 2006]; red chlorophyll catabolite + 2 reduced ferredoxin [iron-sulfur] cluster + 2 H+ -> primary fluorescent chlorophyll catabolite + 2 oxidized ferredoxin [iron-sulfur] cluster [Hörtensteiner 2000, Hoertensteiner 1999]; the major product of reduction of red chlorophyll catabolite is pFCC1, but small quantities of its C1 epimer, pFCC-2, also accumulate. Red chlorophyll catabolite reductase and pheophorbide a oxygenase catalyse the key eaction of chlorophyll catabolism, porphin macrocycle cleavage of pheide a to a primary fluorescent catabolite [Wthrich 2000]; the enzyme is involved in chlorophyll breakdown [Rodoni 1997b]
Substrates and products in Hordeum vulgare: when heterologous combinations of PaO and RCCR are tested, the type of primary fluorescent chlorophyll catabolite turns out to be invariably determined by the source of RCCR, i.e. the slightly more polar pFCC-1 or the less polar pFCC-2 [Hörtensteiner 2000]; red chlorophyll catabolite + reduced acceptor -> primary fluorescent chlorophyll catabolite + acceptor (three different primary fluorescent chlorophyll catabolites are produced, two of which could be identified as the stereoisomeric pFCCs from canola (Brassica napus) (pFCC-1) and sweet pepper (Capsicum annuum) (pFCC-2), respectively) [Rodoni 1997b]; red chlorophyll catabolite + 2 reduced ferredoxin [iron-sulfur] cluster + 2 H+ -> primary fluorescent chlorophyll catabolite + 2 oxidized ferredoxin [iron-sulfur] cluster (stereospecificity towards reduction of C1; product: three products identified as pFCC-1 and pFCC-2, that have identical constitutions but differ in the absolute configuration at C1, and pFCC-3 with undetermined structure) [Hoertensteiner 1999]
Cofactors in Hordeum vulgare: Ferredoxin [Hörtensteiner 2000, Hoertensteiner 1999]; Ferredoxin (reaction is dependent on reduced ferredoxin) [Rodoni 1997b]; NADPH (required for formation of primary fluorescent chlorophyll catabolite) [Rodoni 1997b]
Metals and ions in Hordeum vulgare: Fe2+ (in iron sulfur cluster) [Hoertensteiner 1999]; iron sulfur cluster [Hoertensteiner 1999]
Inhibitors (-) in Hordeum vulgare: O2 (reaction is sensitive to oxygen) [Rodoni 1997b]; O2 (RCC reductase is sensitive towards oxygen, in vitro primary fluorescent chlorophyll catabolite formation from red chlorophyll catabolite occurs only under anoxic conditions) [Hoertensteiner 1999]
KM in Hordeum vulgare: 0.6 mM for red chlorophyll catabolite [Rodoni 1997b]
Function in Hordeum vulgare: evolution (evolutionary tree of vascular plants based on analysis of several molecular data sets for enzymes RCCR, overview. RCCR-1 appears to have evolved independently in some unrelated lineages. It has a restricted phylogenetic distribution and most likely represents recent derivations from RCC-2. Two forms of primary fluorescent chlorophyll catabolite, pFCC, are found in plants, the slightly more polar pFCC-1 or the less polar pFCC-2. A third form, pFCC-3 is found only in basal pteridophytes and in some gymnosperms, it seems to be produced by an ancestral type of RCCR. RCCR-1 appears to have evolved independently in some unrelated lineages. It has a restricted phylogenetic distribution and most likely represents recent derivations from RCCR-2. The situation within monocots appears to be quite clear cut. All the grasses and Carex tested are characterized by type 1 of RCCR, all other monocots produce pFCC-2) [Hörtensteiner 2000]; evolution (RCC reductase activity can be demonstrated in mono- as well as in dicotyledons, and is also found in pteridophytes and gymnosperms. Within a plant family RCC reductases from different genera and species have the same stereospecificity) [Hoertensteiner 1999]; metabolism (leaf senescence is accompanied by the metabolism of chlorophyll to nonfluorescent catabolites (NCCs). The pathway of chlorophyll degradation comprises several reactions and includes the occurrence of intermediary catabolites. After removal of phytol and the central Mg atom from chlorophyll by chlorophyllase and Mg dechelatase, respectively, the porphyrin macrocycle of pheophorbide (Pheide) a is cleaved. This two-step reaction is catalyzed by Pheide a oxygenase and RCC reductase and yields a primary fluorescent catabolite (pFCC). After hydroxylation and additional species-specific modifications, FCCs are tautomerized nonenzymically to NCCs inside the vacuole) [Hoertensteiner 1999]; in contrast to the enzyme's O2 sensitivity, the coupled in vitro assay (formation of pFCC from Pheide a) requires oxygen for incorporation into the substrate. In the metabolic channelling of the two partial reactions, PaO creates an oxygen-depleted microenvironment which allows the action of RCC reductase [Hoertensteiner 1999]
Localisation in Hordeum vulgare: gerontoplast [Hörtensteiner 2000]; soluble [Hörtensteiner 2000]; chloroplast (stroma protein) [Rodoni 1997b]; chloroplast stroma (RCC reductase is a soluble protein of the stroma) [Hoertensteiner 1999]; gerontoplast (RCC reductase is a soluble protein of the stroma) [Hoertensteiner 1999]
Source tissue in Hordeum vulgare: leaf (primary leaves of barley which had been induced to senesce in permanent darkness for 3 days. RCCR is a constitutive enzyme which is not only present in senescent leaves but also at other stages of leaf development) [Hörtensteiner 2000]; leaf (the gene is expressed at all stages of leaf development) [Wthrich 2000]; root [Wthrich 2000, Rodoni 1997b]; leaf (present in all stages of leaf development. The highest specific activity is found in senescent leaves) [Rodoni 1997b]; leaf (senescent) [Hoertensteiner 1999]
Variants in Hordeum vulgare: in the homologous system with both components from barley leaves, the slightly more polar pFCC-1 is produced, whereas the combination of barley membranes with soluble protein from spinach yields the less polar pFCC-2 [Hörtensteiner 2000]
Subunits in Hordeum vulgare: dimer (2 * 31000, SDS-PAGE) [Wthrich 2000]
Molecular weight in Hordeum vulgare: 31000 Da (2 * 31000, SDS-PAGE) [Wthrich 2000]; 58000 Da (gel filtration) [Wthrich 2000]
pH optimum in Hordeum vulgare: 8 (assay at) [Hörtensteiner 2000]
Temperature optimum in Hordeum vulgare: 22 °C (assay at room temperature) [Hörtensteiner 2000]
Oxidation stability in Hordeum vulgare: RCC reductase is sensitive towards oxygen, in vitro primary fluorescent chlorophyll catabolite formation from red chlorophyll catabolite occurs only under anoxic conditions [Hoertensteiner 1999]
Cloning in Hordeum vulgare: a partial gene sequence [Wthrich 2000]
Purification in Hordeum vulgare: partial [Rodoni 1997b]; from senescent barley leaves to homogeneity [Hoertensteiner 1999]
Names used in Hordeum vulgare: RCC reductase [Hörtensteiner 2006, Hörtensteiner 2000, Hoertensteiner 1999]; RCCR [Hörtensteiner 2006]; red Chl catabolite reductase [Hörtensteiner 2006]; RCCR-1 [Hörtensteiner 2000]; HvRCCR [Wthrich 2000]

References:
[Hörtensteiner 2006] Hörtensteiner, S. Chlorophyll degradation during senescence (2006), Annu. Rev. Plant Biol., 57, 55-77.
[Hörtensteiner 2000] Hörtensteiner, S.; Rodoni, S.; Schellenberg, M.; Vicentini, F.; Nandi, O.I.; Qui, Y.L.; Matile, P. Evolution of chlorophyll degradation: the significance of RCC reductase (2000), Plant Biol., 2, 63-67.
[Pruzinska 2007] Pruzinska, A.; Anders, I.; Aubry, S.; Schenk, N.; Tapernoux-Lüthi, E.; Müller, T.; Kräutler, B.; Hörtensteiner, S. In vivo participation of red chlorophyll catabolite reductase in chlorophyll breakdown (2007), Plant Cell, 19, 369-387.
[Wthrich 2000] Wthrich, K.L.; Bovet, L.; Hunziker, P.E.; Donnison, I.S.; Hrtensteiner, S. Molecular cloning, functional expression and characterisation of RCC reductase involved in chlorophyll catabolism (2000), Plant J., 21, 189-198.
[Rodoni 1997b] Rodoni, S.; Vicentini, F.; Schellenberg, M.; Matile, P.; Hörtensteiner, S. Partial purification and characterization of red chlorophyll catabolite reductase, a stroma protein involved in chlorophyll breakdown (1997), Plant Physiol., 115, 677-682.
[Pruzinska 2005] Pruzinska, A.; Tanner, G.; Aubry, S.; Anders, I.; Moser, S.; Müller, T.; Ongania, K.H.; Kräutler, B.; Youn, J.Y.; Liljegren, S.J.; Hörtensteiner, S. Chlorophyll breakdown in senescent Arabidopsis leaves. Characterization of chlorophyll catabolites and of chlorophyll catabolic enzymes involved in the degreening reaction (2005), Plant Physiol., 139, 52-63.
[Sugishima 2009] Sugishima, M.; Kitamori, Y.; Noguchi, M.; Kohchi, T.; Fukuyama, K. Crystal structure of red chlorophyll catabolite reductase: enlargement of the ferredoxin-dependent bilin reductase family (2009), J. Mol. Biol., 389, 376-387.
[Ougham 2008] Ougham, H.; Hoertensteiner, S.; Armstead, I.; Donnison, I.; King, I.; Thomas, H.; Mur, L. The control of chlorophyll catabolism and the status of yellowing as a biomarker of leaf senescence (2008), Plant Biol., 10 Suppl 1, 4-14.
[Sugishima 2010] Sugishima, M.; Okamoto, Y.; Noguchi, M.; Kohchi, T.; Tamiaki, H.; Fukuyama, K. Crystal structures of the substrate-bound forms of red chlorophyll catabolite reductase: implications for site-specific and stereospecific reaction (2010), J. Mol. Biol., 402, 879-891.
[Sakuraba 2012] Sakuraba, Y.; Schelbert, S.; Park, S.Y.; Han, S.H.; Lee, B.D.; Andres, C.B.; Kessler, F.; Hoertensteiner, S.; Paek, N.C. STAY-GREEN and chlorophyll catabolic enzymes interact at light-harvesting complex II for chlorophyll detoxification during leaf senescence in Arabidopsis (2012), Plant Cell, 24, 507-518.
[Liu 2013] Liu, F.; Guo, F. Nitric oxide deficiency accelerates chlorophyll breakdown and stability loss of thylakoid membranes during dark-induced leaf senescence in Arabidopsis (2013), PLoS ONE, 8, e56345.
[Sakuraba 2013] Sakuraba, Y.; Kim, Y.S.; Yoo, S.C.; Hoertensteiner, S.; Paek, N.C. 7-Hydroxymethyl chlorophyll a reductase functions in metabolic channeling of chlorophyll breakdown intermediates during leaf senescence (2013), Biochem. Biophys. Res. Commun., 430, 32-37.
[Hoertensteiner 2006] Hoertensteiner, S. Chlorophyll degradation during senescence (2006), Annu. Plant Biol., 57, 55-77.
[Hoertensteiner 1999] Hoertensteiner, S. Chlorophyll breakdown in higher plants and algae (1999), Cell. Mol. Life Sci., 56, 330-347.
[Hoertensteiner 2000] Hoertensteiner, S.; Kraeutler, B. Chlorophyll breakdown in oilseed rape (2000), Photosynth. Res., 64, 137-146.